Organism: Gibberella fujikuroi (strain CBS 195.34 / IMI 58289 / NRRL A-6831) (Bakanae and foot rot disease fungus) (Fusarium fujikuroi)

Member: Bifunctional lycopene cyclase/phytoene synthase, gene carRA, UniProt S0EQ07, EC 5.5.1.19, 2.5.1.32
  all-trans-lycopene = gamma-carotene [RHEA:32219] PMID:12172798
  gamma-carotene = all-trans-beta-carotene [RHEA:32239] PMID:12172798
  2 (2E,6E,10E)-geranylgeranyl diphosphate => 15-cis-phytoene + 2 diphosphate [RHEA:34475] PMID:12172798
  2 (2E,6E,10E)-geranylgeranyl diphosphate => (1R,2R,3R)-prephytoene diphosphate + diphosphate [RHEA:22296] PMID:12172798
  (1R,2R,3R)-prephytoene diphosphate => 15-cis-phytoene + diphosphate [RHEA:34479] PMID:12172798
  Location: Membrane; Multi-pass membrane protein
  Function: Bifunctional enzyme; part of the car gene cluster that mediates the biosynthesis of neurosporaxanthin, a carboxylic apocarotenoid acting as an essential protective pigments and leading to orange pigmentation (PubMed:12172798). CarAR catalyzes the first step of the pathway by converting geranylgeranyl diphosphate to phytoene, as well as the later cyclization step that transforms the carB product lycopene into gamma-carotene (PubMed:12172798). CarAR also converts part of gamma-carotene into beta-carotene (PubMed:12172798). Neurosporaxanthin is synthesized from geranyl-geranyl pyrophosphate (GGPP) through several enzymatic activities. Phytoene synthase activity performed by the bifunctional enzyme carAR first produces phytoene from geranyl-geranyl pyrophosphate (GGPP). The phytoene dehydrogenase carB then introduces 4 desaturations to lead to lycopene which is substrate of the carotene cyclase activity of carAR that leads to the production of gamma-carotene. CarB then performs a 5th desaturation reaction to yield torulene. Torulene is the substrate of the dioxidase carT that breaks the molecule, removing five carbon atoms to yield beta-apo-4'-carotenal, whereas the aldehyde dehydrogenase carD mediates the last step by converting beta-apo-4'-carotenal into neurosporaxanthin (Probable).
  Evidence for the pathway: experimental (PMID:12172798)

Pathway: beta-carotene biosynthesis (carotenoid biosynthesis) in Gibberella fujikuroi (strain CBS 195.34 / IMI 58289 / NRRL A-6831) (Bakanae and foot rot disease fungus) (Fusarium fujikuroi).
